Reaction: Acetyl-CoA + Sisomine <-> Coenzyme A + N3'-Acetylsisomine (SABIO-RK)

Escherichia coli: gentamicin 3'-N-acetyltransferase (EC 2.3.1.60). Source: Substrate specificity and structure-activity relationships of gentamicin acetyltransferase I. The dependence of antibiotic resistance (PMID 681328).
  Sisomine + Acetyl-CoA => N3'-Acetylsisomine + Coenzyme A; rate law Michaelis-Menten; pH 7.8, 25 °C; concentration(Acetyl-CoA) 6e-05 M, kcat/Km(Sisomine) 4.2e+05 ± 7e+04 M^-1 s^-1, Km(Sisomine) 5e-06 ± 2e-06 M, Vmax 3.833e-05 ± 6.667e-06 katal g^-1